# roundabout, axon guidance receptor 1
KEGG ortholog K06753
Symbol: ROBO1

Pathways:
Axon guidance (map04360)
IgSF CAM signaling (map04517)

Diseases:
Growth hormone deficiency (H00254)
Congenital motor nystagmus (CMN) (H00776)
Combined pituitary hormone deficiency (H02036)
Neurooculorenal syndrome (H02981)

Functional classification:
KEGG Orthology (KO) > Brite Hierarchies > Protein families: signaling and cellular processes > Cell adhesion molecules
Cell adhesion molecules > Immunoglobulin superfamily > ROBO family

Genes in model organisms:
Homo sapiens (human): ROBO1
Mus musculus (house mouse): Robo1
Rattus norvegicus (rat): Robo1
Danio rerio (zebrafish): robo1

References:
Brose K et al. Slit proteins bind Robo receptors and have an evolutionarily conserved role in repulsive axon guidance. Cell 96:795-806 (1999) doi:10.1016/S0092-8674(00)80590-5
